Plastoquinol-1 (cpd01475) in ModelSEED biochemistry

formula C13H18O2, charge 0, mass 206.0; SMILES CC(C)=CCc1cc(O)c(C)c(C)c1O; InChIKey WKFUDLTXRQQGHB-UHFFFAOYSA-N

KEGG C02185

Consumed in:
- Plastoquinol-1 + 2 Oxidized plastocyanin <=> 2 H+ + Plastoquinone + 2 Reduced plastocyanin (rxn06495, EC 1.10.99.1)
- Plastoquinol-1 + 2 Oxidized plastocyanin <=> 2 H+ + 2 Reduced plastocyanin + Plastoquinone-1 (rxn11995, EC 1.10.9.1)